Testosterone
Macaca mulatta, Comparative Toxicogenomics Database, MeSH D013739

Interactions in context:
- GNRH1 protein results in increased secretion of Testosterone (PMID 3323497)
- LHRH, acetyl-2-(2-naphthyl)-Ala(1)-4-F-Phe(2)-Trp(3)-Arg(6)- promotes the reaction [GNRH1 protein results in increased secretion of Testosterone] (PMID 3323497)
